1,4-dihydroxy-6-naphthoate biosynthesis I

Organisms with evidence: Campylobacter jejuni, Streptomyces coelicolor A3(2), Acidothermus cellulolyticus 11B, Thermus thermophilus HB8, Nitratiruptor sp. SB155-2, Helicobacter pylori, Halalkalibacterium halodurans C-125
Source: MetaCyc
The source copy stores no step order; order and directions below are inferred from shared metabolites.

Reaction steps:
1. chorismate => 3-[(1-carboxyvinyl)oxy]benzoate + H2O (EC 4.2.1.151; RXN-12345)
   enzyme: chorismate dehydratase [Campylobacter jejuni], encoded by mqnA2 (Q0P8X2)
   enzyme: chorismate dehydratase [Streptomyces coelicolor], encoded by mqnA (SCO4506)
   enzyme: chorismate dehydratase [Acidothermus cellulolyticus 11B], encoded by mqnA2 (A0LRH5)
2. S-adenosyl-L-methionine + 3-[(1-carboxyvinyl)oxy]benzoate + H2O => 6-amino-6-deoxyfutalosine + L-methionine + hydrogencarbonate + H+ (EC 2.5.1.120; RXN-15264)
   enzyme: aminodeoxyfutalosine synthase [Thermus thermophilus], encoded by mqnE (TTHA0804); cofactors: a [4Fe-4S] iron-sulfur cluster
3. 6-amino-6-deoxyfutalosine + H2O + H+ => futalosine + ammonium (EC 3.5.4.40; RXN-14910)
   enzyme: 6-aminodeoxyfutalosine deaminase [Nitratiruptor sp. SB155-2], encoded by mqnX (NIS_0429); activated by AMP
4. futalosine + H2O => dehypoxanthine futalosine + hypoxanthine (EC 3.2.2.26; RXN-9780)
   enzyme: futalosine hydrolase [Thermus thermophilus], encoded by mqnB (TTHA0556)
5. S-adenosyl-L-methionine + dehypoxanthine futalosine => cyclic dehypoxanthine futalosine + L-methionine + 5'-deoxyadenosine + H+ (EC 1.21.98.1; RXN-10620)
   enzyme: dehypoxanthinylfutalosine cyclase [Campylobacter jejuni], encoded by mqnC (Q0PB51)
   enzyme: dehypoxanthinylfutalosine cyclase [Streptomyces coelicolor], encoded by mqnC (SCO4550); cofactors: a [4Fe-4S] iron-sulfur cluster
   enzyme: dehypoxanthinylfutalosine cyclase [Helicobacter pylori], encoded by mqnC (O25370)
   enzyme: dehypoxanthinylfutalosine cyclase [Bacillus halodurans], encoded by mqnC (BH3143); cofactors: a [4Fe-4S] iron-sulfur cluster
   enzyme: dehypoxanthinylfutalosine cyclase [Acidothermus cellulolyticus 11B], encoded by mqnC (A0LRH7)
6. cyclic dehypoxanthine futalosine => 1,4-dihydroxy-6-naphthoate + dihydroxyacetone (EC 4.1.99.M7; RXN-10622)
   enzyme: 1,4-dihydroxy-6-naphthoate synthase [Streptomyces coelicolor], encoded by mqnD (SCO4326)
   enzyme: 1,4-dihydroxy-6-naphthoate synthase [Helicobacter pylori], encoded by mqnD (O24963)

Genes (7): mqnA2, mqnA, mqnE, mqnX, mqnB, mqnC, mqnD

Identifier: PWY-7374
Synonyms: futalosine pathway
Pathway class: 1,4-dihydroxy-6-naphthoate biosynthesis
Part of: superpathway of menaquinol-8 biosynthesis II
Expected taxonomic range: Bacteria
Key reactions: 6-aminodeoxyfutalosine deaminase
